In nucleus, Lnc-BTG3-7:1 co-regulates the transcription of C21ORF91 gene with nuclear synergistic transcription factor JUND
Long Non-coding RNA BTG3-7:1 and JUND Co-regulate C21ORF91 to Promote Triple-Negative Breast Cancer Progress. Zheng Dan, et al. Front Mol Biosci. 2020;7:605623. PMC7879452, F6

In nucleus, Lnc-BTG3-7:1 co-regulates the transcription of C21ORF91 gene with nuclear synergistic transcription factor JUND. In cytoplasm, C21ORF91 protein regulated AKT phosphorylation, β-catenin, c-MYC and GSK-3β in GRB2-PI3K-AKT-GSK3β-β-catenin pathway and activated ERK phosphorylation in GRB2-RAS-RAF-MEK-ERK pathway.

Automatic matches of the figure's words to Homo sapiens gene names (unchecked): CTNNB1, GRB2, GSK3B, JUND, C21orf91
